Regulon: HrcA regulon
Species: Oceanobacillus iheyensis HTE831
Database: RegPrecise 3
Biological process: Heat shock response
Effector: Heat shock
Regulator family: HrcA
Regulator locus tag: OB1970
Regulog: HrcA - Bacillales
Regulator type: Transcription factor
Regulation mode: repressor
Size: 6 genes in 3 operons
Method: comparative genomics reconstruction; positions are relative to the first gene's start codon

Regulated operons:
- htpG. Site: TTAGCACTCGTAAGTAGTGAGTGCTAA at -52 (score 7.6). Genes: htpG (OB3158): Heat shock chaperone protein 90.
- hrcA-grpE-dnaK. Site: TTAGCACTCAATAATCAAGAGTGCTAA at -41 (score 7.4). Genes: hrcA (OB1970): Heat-inducible transcription repressor HrcA; grpE (OB1969): Heat shock protein GrpE; dnaK (OB1968): Chaperone protein DnaK.
- groES-groEL. Site: TTAGCACTCATCTATGAAGAGTGCTAA at -65 (score 7.5). Genes: groES (OB0655): Co-chaperonin GroES (HSP10 family); groEL (OB0656): Chaperonin GroEL (HSP60 family).
